Ligand: olvanil
Type: synthetic organic

Targets:
- GPR119 [GPR119] (agonist; pEC50 5.1; human; PMID 19901198)
- TRPV1 [Trpv1] (activator, agonist; pEC50 8.1; rat; PMID 10864900)
- TRPV1 [TRPV1] (activator, agonist, selective; pEC50 7.7; human; PMID 11301059)
- TRPV1 [Trpv1] (activator, agonist; pEC50 8.4; mouse; PMID 15489017)